Mechanism diagram of Wugen San (WGS) against rheumatoid arthritis (RA)
Revealing the Pharmacological Mechanism of Tibetan Medicine Wugeng San in Treating Rheumatoid Arthritis Through an Integrated Strategy of Chemical Composition Analysis, Network Pharmacology, Machine Learning, and In Vivo Experiments. Zixian Chen, et al. Pharmaceuticals (Basel). 2026 May;19(5). PMC13209509, F9

Mechanism diagram of Wugen San (WGS) against rheumatoid arthritis (RA). This diagram not only includes the validated targets and mechanisms, but also lists other potential targets and pathways predicted and verified through bioinformatics, network pharmacology, machine learning and other methods, providing a basis for further comprehensively revealing the anti-RA mechanism of WGS in the future. Wugen San (WGS); RA: rheumatoid arthritis

Candidate Homo sapiens genes, from OCR of the figure and alias matching: TNF, PTPRC, SYK, AKT1, MMP3, MMP1
